Zymomonas mobilis ZM4 (BioModels BIOMD0000001088): Glyoxylate and dicarboxylate metabolism
Organism: Zymomonas mobilis
9 reactions and 6 genes.
The model assigns no subsystems; reactions are grouped by the KEGG pathway of their KEGG reaction, so a group may be only a fragment of its pathway.

- NADP+; NADP; Nicotinamide adenine dinucleotide phosphate; beta-Nicotinamide adenine dinucleotide phosphate; TPN; Triphosphopyridine nucleotide; beta-NADP+ + Glycolate; Glycolic acid; Hydroxyacetic acid ⇌ NADPH; TPNH; Reduced nicotinamide adenine dinucleotide phosphate + Glyoxylate; Glyoxalate; Glyoxylic acid + H+;Hydron in the cytoplasm. glyoxylate reductase (NADP+) (EC 1.1.1.79), encoded by Q5NLA3 [ZMO1883]. KEGG R00465; MetaNetX MNXR100332.
- NADP+; NADP; Nicotinamide adenine dinucleotide phosphate; beta-Nicotinamide adenine dinucleotide phosphate; TPN; Triphosphopyridine nucleotide; beta-NADP+ + D-Glycerate; Glycerate; (R)-Glycerate; Glyceric acid ⇌ NADPH; TPNH; Reduced nicotinamide adenine dinucleotide phosphate + H+;Hydron + Hydroxypyruvate; Hydroxypyruvic acid; 3-Hydroxypyruvate; 3-Hydroxypyruvic acid in the cytoplasm. hydroxypyruvate reductase A (EC 1.1.1.81), encoded by Q5NLA3 [ZMO1883]. KEGG R01392; MetaNetX MNXR141873.
- NAD+; NAD; Nicotinamide adenine dinucleotide; DPN; Diphosphopyridine nucleotide; Nadide; beta-NAD+ + D-Glycerate; Glycerate; (R)-Glycerate; Glyceric acid ⇌ NADH; DPNH; Reduced nicotinamide adenine dinucleotide + H+;Hydron + Hydroxypyruvate; Hydroxypyruvic acid; 3-Hydroxypyruvate; 3-Hydroxypyruvic acid in the cytoplasm. hydroxypyruvate reductase A (EC 1.1.1.81), encoded by Q5NLA3 [ZMO1883]. KEGG R01388; MetaNetX MNXR141813.
- 2 Hydrogen peroxide; H2O2; Oxydol → 2 H2O;Water + Oxygen; in the cytoplasm. catalase (EC 1.11.1.6), encoded by Q5NP18 [ZMO0918]. KEGG R00009; MetaNetX MNXR96455.
- H2O;Water + Acetyl-CoA; Acetyl coenzyme A + Oxaloacetate; Oxalacetic acid; Oxaloacetic acid; 2-Oxobutanedioic acid; 2-Oxosuccinic acid; keto-Oxaloacetate → CoA; Coenzyme A; CoA-SH + H+;Hydron + Citrate; Citric acid; 2-Hydroxy-1,2,3-propanetricarboxylic acid; 2-Hydroxytricarballylic acid in the cytoplasm. citrate synthase (EC 2.3.3.1), encoded by Q5NL23 [ZMO1963]. KEGG R00351; MetaNetX MNXR96920.
- ATP; Adenosine 5'-triphosphate + D-Glycerate; Glycerate; (R)-Glycerate; Glyceric acid → ADP; Adenosine 5'-diphosphate + H+;Hydron + 3-Phospho-D-glycerate; D-Glycerate 3-phosphate; 3-Phospho-(R)-glycerate; 3-Phosphoglycerate in the cytoplasm. glycerate kinase (EC 2.7.1.31), encoded by Q5NRH1 [ZMO0059]. KEGG R01514; MetaNetX MNXR141891.
- L-Serine; L-2-Amino-3-hydroxypropionic acid; L-3-Hydroxy-alanine; Serine + Tetrahydrofolate; 5,6,7,8-Tetrahydrofolate; Tetrahydrofolic acid; THF; (6S)-Tetrahydrofolate; (6S)-Tetrahydrofolic acid; (6S)-THFA → H2O;Water + Glycine; Aminoacetic acid; Gly + 5,10-Methylenetetrahydrofolate; (6R)-5,10-Methylenetetrahydrofolate; 5,10-Methylene-THF in the cytoplasm. glycine hydroxymethyltransferase (EC 2.1.2.1), encoded by Q5NN85 [ZMO1201]. KEGG R00945; MetaNetX MNXR141852.
- NAD+; NAD; Nicotinamide adenine dinucleotide; DPN; Diphosphopyridine nucleotide; Nadide; beta-NAD+ + Glycine; Aminoacetic acid; Gly + Tetrahydrofolate; 5,6,7,8-Tetrahydrofolate; Tetrahydrofolic acid; THF; (6S)-Tetrahydrofolate; (6S)-Tetrahydrofolic acid; (6S)-THFA → NADH; DPNH; Reduced nicotinamide adenine dinucleotide + CO2; Carbon dioxide + Ammonia; NH3 + 5,10-Methylenetetrahydrofolate; (6R)-5,10-Methylenetetrahydrofolate; 5,10-Methylene-THF in the cytoplasm. Glycine Cleavage System (EC 1.4.4.2), no gene assigned. KEGG R01221; MetaNetX MNXR141866.
- ATP; Adenosine 5'-triphosphate + Ammonia; NH3 + L-Glutamate; L-Glutamic acid; L-Glutaminic acid; Glutamate → ADP; Adenosine 5'-diphosphate + Orthophosphate; Phosphate; Phosphoric acid; Orthophosphoric acid + L-Glutamine; L-2-Aminoglutaramic acid + H+;Hydron in the cytoplasm. glutamine synthetase (EC 6.3.1.2), encoded by Q5NQ88 [ZMO0493]. KEGG R00253; MetaNetX MNXR100024.